candicidin polyketide synthase FscD
KEGG ortholog K19207
Symbol: fscD

[Pathways]
Type I polyketide structures (map01052)

[Functional classification]
KEGG Orthology (KO) > Brite Hierarchies > Protein families: metabolism > Polyketide biosynthesis proteins
Polyketide biosynthesis proteins > Polyketide synthase (PKS) > Modular type I PKS > cis-AT PKS > Candicidin PKS

[References]
Chen S et al. Organizational and mutational analysis of a complete FR-008/candicidin gene cluster encoding a structurally related polyene complex. Chem Biol 10:1065-76 (2003) PMID:14652074
